Ifrd1 (MGI:MGI:1316717)
GO-CAM causal activity model. Organism: Mus musculus.

Annotated activities:
- Ifrd1 has DNA-binding transcription activator activity, RNA polymerase II-specific; causally upstream of or within positive regulation of transcription by RNA polymerase II [GO_REF:0000008]
- Ifrd1 has RNA polymerase II-specific DNA-binding transcription factor binding [GO_REF:0000008]
- Ifrd1 acts causally upstream of or within negative regulation of axon extension [PMID 18052984]
- Ifrd1 acts causally upstream of or within negative regulation of collateral sprouting [PMID 18052984]
- Ifrd1 acts causally upstream of or within skeletal muscle tissue regeneration [PMID 15060170]
- Ifrd1 acts causally upstream of or within striated muscle tissue development [PMID 15060170]
- Ifrd1 acts causally upstream of or within muscle cell differentiation [PMID 15060170]
Other statements:
- Ifrd1 (located in cytoplasm (part of myoblast)) [PMID 15743821]
- Ifrd1 (located in cytoplasm (part of myotube)) [PMID 15743821]
- Ifrd1 (located in nucleus (part of myoblast)) [PMID 15743821]
- Ifrd1 (located in nucleus (part of myotube)) [PMID 15743821]
- Ifrd1 (located in nucleus) [PMID 15060170]